Role of Oxidative-Nitrosative Stress and Downstream Pathways in Various Forms of Cardiomyopathy and Heart Failure
Role of Oxidative-Nitrosative Stress and Downstream Pathways in Various Forms of Cardiomyopathy and Heart Failure. Zoltan Ungvári, et al. Curr Vasc Pharmacol. ;3(3):221-229. PMC2225532, Fig. 1

Peroxynitrite, formed from superoxide and NO, causes cell injury via lipid peroxidation, inactivation of enzymes and other proteins by oxidation and nitration and also activation of matrix metalloproteinases (MMPs) just to mention a few. Peroxynitrite also triggers the release of proapoptotic factors such as cytochrome c and apoptosis inducing factor (AIF) from the mitochondria, which mediate caspase dependent and independent apoptotic death pathways. Peroxynitrite together with other oxidants, induces stand breaks in deoxyribonucleic acid (DNA), which in turn activates PARP. Mild damage of DNA activates the DNA repair machinery, but once excessive oxidative/nitrosative stress-induced damage occurs (like in various forms of myocardial reperfusion injury and heart failure), overactivated PARP initiates an energy-consuming cycle by transferring adenosine diphosphateribose units from nicotinamide adenine dinucleotide (NAD+) to nuclear proteins. This process will lead to depletion of the intracellular NAD+ and adenosine triphosphate (ATP) pools, slowing the rate of glycolysis and mitochondrial respiration, eventually culminating to cardiovascular dysfunction or death. Poly (ADP-ribose) glycohydrolase (PARG) degrades poly (ADP-ribose) (PAR) polymers, generating free PAR polymer and ADP-ribose. PARP also regulates the expression of a variety of inflammatory mediators, which may facilitate the progression of heart failure.
